4-(5-benzo(1,3)dioxol-5-yl-4-pyridin-2-yl-1H-imidazol-2-yl)benzamide (part 85 of 119)
Homo sapiens, Comparative Toxicogenomics Database, MeSH C459179

- [NOG protein co-treated with Panobinostat co-treated with dorsomorphin co-treated with 4-(5-benzo(1,3)dioxol-5-yl-4-pyridin-2-yl-1H-imidazol-2-yl)benzamide] results in increased expression of SYK mRNA (PMID 27188386)
- [NOG protein co-treated with Panobinostat co-treated with dorsomorphin co-treated with 4-(5-benzo(1,3)dioxol-5-yl-4-pyridin-2-yl-1H-imidazol-2-yl)benzamide] results in increased expression of SYNE1 mRNA (PMID 27188386)
- [NOG protein co-treated with Panobinostat co-treated with dorsomorphin co-treated with 4-(5-benzo(1,3)dioxol-5-yl-4-pyridin-2-yl-1H-imidazol-2-yl)benzamide] results in increased expression of SYNE3 mRNA (PMID 27188386)
- [NOG protein co-treated with Panobinostat co-treated with dorsomorphin co-treated with 4-(5-benzo(1,3)dioxol-5-yl-4-pyridin-2-yl-1H-imidazol-2-yl)benzamide] results in increased expression of SYNGR1 mRNA (PMID 27188386)
- [NOG protein co-treated with Panobinostat co-treated with dorsomorphin co-treated with 4-(5-benzo(1,3)dioxol-5-yl-4-pyridin-2-yl-1H-imidazol-2-yl)benzamide] results in increased expression of SYNPR mRNA (PMID 27188386)
- [NOG protein co-treated with Panobinostat co-treated with dorsomorphin co-treated with 4-(5-benzo(1,3)dioxol-5-yl-4-pyridin-2-yl-1H-imidazol-2-yl)benzamide] results in increased expression of SYT4 mRNA (PMID 27188386)
- [NOG protein co-treated with Panobinostat co-treated with dorsomorphin co-treated with 4-(5-benzo(1,3)dioxol-5-yl-4-pyridin-2-yl-1H-imidazol-2-yl)benzamide] results in increased expression of SYT7 mRNA (PMID 27188386)
- [NOG protein co-treated with Panobinostat co-treated with dorsomorphin co-treated with 4-(5-benzo(1,3)dioxol-5-yl-4-pyridin-2-yl-1H-imidazol-2-yl)benzamide] results in increased expression of SYTL4 mRNA (PMID 27188386)
- [NOG protein co-treated with Panobinostat co-treated with dorsomorphin co-treated with 4-(5-benzo(1,3)dioxol-5-yl-4-pyridin-2-yl-1H-imidazol-2-yl)benzamide] results in increased expression of TACC1 mRNA (PMID 27188386)
- [NOG protein co-treated with Panobinostat co-treated with dorsomorphin co-treated with 4-(5-benzo(1,3)dioxol-5-yl-4-pyridin-2-yl-1H-imidazol-2-yl)benzamide] results in increased expression of TACSTD2 mRNA (PMID 27188386)
- [NOG protein co-treated with Panobinostat co-treated with dorsomorphin co-treated with 4-(5-benzo(1,3)dioxol-5-yl-4-pyridin-2-yl-1H-imidazol-2-yl)benzamide] results in increased expression of TAGLN2 mRNA (PMID 27188386)
- [NOG protein co-treated with Panobinostat co-treated with dorsomorphin co-treated with 4-(5-benzo(1,3)dioxol-5-yl-4-pyridin-2-yl-1H-imidazol-2-yl)benzamide] results in increased expression of TANC1 mRNA (PMID 27188386)
- [NOG protein co-treated with Panobinostat co-treated with dorsomorphin co-treated with 4-(5-benzo(1,3)dioxol-5-yl-4-pyridin-2-yl-1H-imidazol-2-yl)benzamide] results in increased expression of TARS1 mRNA (PMID 27188386)
- [NOG protein co-treated with Panobinostat co-treated with dorsomorphin co-treated with 4-(5-benzo(1,3)dioxol-5-yl-4-pyridin-2-yl-1H-imidazol-2-yl)benzamide] results in increased expression of TC2N mRNA (PMID 27188386)
- [NOG protein co-treated with Panobinostat co-treated with dorsomorphin co-treated with 4-(5-benzo(1,3)dioxol-5-yl-4-pyridin-2-yl-1H-imidazol-2-yl)benzamide] results in increased expression of TDRP mRNA (PMID 27188386)
- [NOG protein co-treated with Panobinostat co-treated with dorsomorphin co-treated with 4-(5-benzo(1,3)dioxol-5-yl-4-pyridin-2-yl-1H-imidazol-2-yl)benzamide] results in increased expression of TENM2 mRNA (PMID 27188386)
- [NOG protein co-treated with Panobinostat co-treated with dorsomorphin co-treated with 4-(5-benzo(1,3)dioxol-5-yl-4-pyridin-2-yl-1H-imidazol-2-yl)benzamide] results in increased expression of TENT5B mRNA (PMID 27188386)
- [NOG protein co-treated with Panobinostat co-treated with dorsomorphin co-treated with 4-(5-benzo(1,3)dioxol-5-yl-4-pyridin-2-yl-1H-imidazol-2-yl)benzamide] results in increased expression of TES mRNA (PMID 27188386)
- [NOG protein co-treated with Panobinostat co-treated with dorsomorphin co-treated with 4-(5-benzo(1,3)dioxol-5-yl-4-pyridin-2-yl-1H-imidazol-2-yl)benzamide] results in increased expression of TFAP2A mRNA (PMID 27188386)
- [NOG protein co-treated with Panobinostat co-treated with dorsomorphin co-treated with 4-(5-benzo(1,3)dioxol-5-yl-4-pyridin-2-yl-1H-imidazol-2-yl)benzamide] results in increased expression of TFAP2B mRNA (PMID 27188386)
- [NOG protein co-treated with Panobinostat co-treated with dorsomorphin co-treated with 4-(5-benzo(1,3)dioxol-5-yl-4-pyridin-2-yl-1H-imidazol-2-yl)benzamide] results in increased expression of TFAP2C mRNA (PMID 27188386)
- [NOG protein co-treated with Panobinostat co-treated with dorsomorphin co-treated with 4-(5-benzo(1,3)dioxol-5-yl-4-pyridin-2-yl-1H-imidazol-2-yl)benzamide] results in increased expression of TFCP2L1 mRNA (PMID 27188386)
- [NOG protein co-treated with Panobinostat co-treated with dorsomorphin co-treated with 4-(5-benzo(1,3)dioxol-5-yl-4-pyridin-2-yl-1H-imidazol-2-yl)benzamide] results in increased expression of TFPI2 mRNA (PMID 27188386)
- [NOG protein co-treated with Panobinostat co-treated with dorsomorphin co-treated with 4-(5-benzo(1,3)dioxol-5-yl-4-pyridin-2-yl-1H-imidazol-2-yl)benzamide] results in increased expression of TFPI mRNA (PMID 27188386)
- [NOG protein co-treated with Panobinostat co-treated with dorsomorphin co-treated with 4-(5-benzo(1,3)dioxol-5-yl-4-pyridin-2-yl-1H-imidazol-2-yl)benzamide] results in increased expression of TGFB1I1 mRNA (PMID 27188386)
- [NOG protein co-treated with Panobinostat co-treated with dorsomorphin co-treated with 4-(5-benzo(1,3)dioxol-5-yl-4-pyridin-2-yl-1H-imidazol-2-yl)benzamide] results in increased expression of THBS2 mRNA (PMID 27188386)
- [NOG protein co-treated with Panobinostat co-treated with dorsomorphin co-treated with 4-(5-benzo(1,3)dioxol-5-yl-4-pyridin-2-yl-1H-imidazol-2-yl)benzamide] results in increased expression of THRB mRNA (PMID 27188386)
- [NOG protein co-treated with Panobinostat co-treated with dorsomorphin co-treated with 4-(5-benzo(1,3)dioxol-5-yl-4-pyridin-2-yl-1H-imidazol-2-yl)benzamide] results in increased expression of TKTL1 mRNA (PMID 27188386)
- [NOG protein co-treated with Panobinostat co-treated with dorsomorphin co-treated with 4-(5-benzo(1,3)dioxol-5-yl-4-pyridin-2-yl-1H-imidazol-2-yl)benzamide] results in increased expression of TMC5 mRNA (PMID 27188386)
- [NOG protein co-treated with Panobinostat co-treated with dorsomorphin co-treated with 4-(5-benzo(1,3)dioxol-5-yl-4-pyridin-2-yl-1H-imidazol-2-yl)benzamide] results in increased expression of TMED5 mRNA (PMID 27188386)
- [NOG protein co-treated with Panobinostat co-treated with dorsomorphin co-treated with 4-(5-benzo(1,3)dioxol-5-yl-4-pyridin-2-yl-1H-imidazol-2-yl)benzamide] results in increased expression of TMEM125 mRNA (PMID 27188386)
- [NOG protein co-treated with Panobinostat co-treated with dorsomorphin co-treated with 4-(5-benzo(1,3)dioxol-5-yl-4-pyridin-2-yl-1H-imidazol-2-yl)benzamide] results in increased expression of TMEM144 mRNA (PMID 27188386)
- [NOG protein co-treated with Panobinostat co-treated with dorsomorphin co-treated with 4-(5-benzo(1,3)dioxol-5-yl-4-pyridin-2-yl-1H-imidazol-2-yl)benzamide] results in increased expression of TMEM154 mRNA (PMID 27188386)
- [NOG protein co-treated with Panobinostat co-treated with dorsomorphin co-treated with 4-(5-benzo(1,3)dioxol-5-yl-4-pyridin-2-yl-1H-imidazol-2-yl)benzamide] results in increased expression of TMEM30B mRNA (PMID 27188386)
- [NOG protein co-treated with Panobinostat co-treated with dorsomorphin co-treated with 4-(5-benzo(1,3)dioxol-5-yl-4-pyridin-2-yl-1H-imidazol-2-yl)benzamide] results in increased expression of TMEM64 mRNA (PMID 27188386)
- [NOG protein co-treated with Panobinostat co-treated with dorsomorphin co-treated with 4-(5-benzo(1,3)dioxol-5-yl-4-pyridin-2-yl-1H-imidazol-2-yl)benzamide] results in increased expression of TMOD2 mRNA (PMID 27188386)
- [NOG protein co-treated with Panobinostat co-treated with dorsomorphin co-treated with 4-(5-benzo(1,3)dioxol-5-yl-4-pyridin-2-yl-1H-imidazol-2-yl)benzamide] results in increased expression of TMPRSS11E mRNA (PMID 27188386)
- [NOG protein co-treated with Panobinostat co-treated with dorsomorphin co-treated with 4-(5-benzo(1,3)dioxol-5-yl-4-pyridin-2-yl-1H-imidazol-2-yl)benzamide] results in increased expression of TMT1A mRNA (PMID 27188386)
- [NOG protein co-treated with Panobinostat co-treated with dorsomorphin co-treated with 4-(5-benzo(1,3)dioxol-5-yl-4-pyridin-2-yl-1H-imidazol-2-yl)benzamide] results in increased expression of TNFRSF11B mRNA (PMID 27188386)
- [NOG protein co-treated with Panobinostat co-treated with dorsomorphin co-treated with 4-(5-benzo(1,3)dioxol-5-yl-4-pyridin-2-yl-1H-imidazol-2-yl)benzamide] results in increased expression of TNFRSF12A mRNA (PMID 27188386)
- [NOG protein co-treated with Panobinostat co-treated with dorsomorphin co-treated with 4-(5-benzo(1,3)dioxol-5-yl-4-pyridin-2-yl-1H-imidazol-2-yl)benzamide] results in increased expression of TNFSF11 mRNA (PMID 27188386)
- [NOG protein co-treated with Panobinostat co-treated with dorsomorphin co-treated with 4-(5-benzo(1,3)dioxol-5-yl-4-pyridin-2-yl-1H-imidazol-2-yl)benzamide] results in increased expression of TNFSF9 mRNA (PMID 27188386)
- [NOG protein co-treated with Panobinostat co-treated with dorsomorphin co-treated with 4-(5-benzo(1,3)dioxol-5-yl-4-pyridin-2-yl-1H-imidazol-2-yl)benzamide] results in increased expression of TNIK mRNA (PMID 27188386)
- [NOG protein co-treated with Panobinostat co-treated with dorsomorphin co-treated with 4-(5-benzo(1,3)dioxol-5-yl-4-pyridin-2-yl-1H-imidazol-2-yl)benzamide] results in increased expression of TNN mRNA (PMID 27188386)
- [NOG protein co-treated with Panobinostat co-treated with dorsomorphin co-treated with 4-(5-benzo(1,3)dioxol-5-yl-4-pyridin-2-yl-1H-imidazol-2-yl)benzamide] results in increased expression of TOX mRNA (PMID 27188386)
- [NOG protein co-treated with Panobinostat co-treated with dorsomorphin co-treated with 4-(5-benzo(1,3)dioxol-5-yl-4-pyridin-2-yl-1H-imidazol-2-yl)benzamide] results in increased expression of TPD52L1 mRNA (PMID 27188386)
- [NOG protein co-treated with Panobinostat co-treated with dorsomorphin co-treated with 4-(5-benzo(1,3)dioxol-5-yl-4-pyridin-2-yl-1H-imidazol-2-yl)benzamide] results in increased expression of TRABD2B mRNA (PMID 27188386)
- [NOG protein co-treated with Panobinostat co-treated with dorsomorphin co-treated with 4-(5-benzo(1,3)dioxol-5-yl-4-pyridin-2-yl-1H-imidazol-2-yl)benzamide] results in increased expression of TRIM14 mRNA (PMID 27188386)
- [NOG protein co-treated with Panobinostat co-treated with dorsomorphin co-treated with 4-(5-benzo(1,3)dioxol-5-yl-4-pyridin-2-yl-1H-imidazol-2-yl)benzamide] results in increased expression of TRIM38 mRNA (PMID 27188386)
- [NOG protein co-treated with Panobinostat co-treated with dorsomorphin co-treated with 4-(5-benzo(1,3)dioxol-5-yl-4-pyridin-2-yl-1H-imidazol-2-yl)benzamide] results in increased expression of TRIM69 mRNA (PMID 27188386)
- [NOG protein co-treated with Panobinostat co-treated with dorsomorphin co-treated with 4-(5-benzo(1,3)dioxol-5-yl-4-pyridin-2-yl-1H-imidazol-2-yl)benzamide] results in increased expression of TRIM6 mRNA (PMID 27188386)
- [NOG protein co-treated with Panobinostat co-treated with dorsomorphin co-treated with 4-(5-benzo(1,3)dioxol-5-yl-4-pyridin-2-yl-1H-imidazol-2-yl)benzamide] results in increased expression of TRIM9 mRNA (PMID 27188386)
- [NOG protein co-treated with Panobinostat co-treated with dorsomorphin co-treated with 4-(5-benzo(1,3)dioxol-5-yl-4-pyridin-2-yl-1H-imidazol-2-yl)benzamide] results in increased expression of TRNP1 mRNA (PMID 27188386)
- [NOG protein co-treated with Panobinostat co-treated with dorsomorphin co-treated with 4-(5-benzo(1,3)dioxol-5-yl-4-pyridin-2-yl-1H-imidazol-2-yl)benzamide] results in increased expression of TRPC6 mRNA (PMID 27188386)
- [NOG protein co-treated with Panobinostat co-treated with dorsomorphin co-treated with 4-(5-benzo(1,3)dioxol-5-yl-4-pyridin-2-yl-1H-imidazol-2-yl)benzamide] results in increased expression of TRPS1 mRNA (PMID 27188386)
- [NOG protein co-treated with Panobinostat co-treated with dorsomorphin co-treated with 4-(5-benzo(1,3)dioxol-5-yl-4-pyridin-2-yl-1H-imidazol-2-yl)benzamide] results in increased expression of TSPO mRNA (PMID 27188386)
- [NOG protein co-treated with Panobinostat co-treated with dorsomorphin co-treated with 4-(5-benzo(1,3)dioxol-5-yl-4-pyridin-2-yl-1H-imidazol-2-yl)benzamide] results in increased expression of TTC29 mRNA (PMID 27188386)
- [NOG protein co-treated with Panobinostat co-treated with dorsomorphin co-treated with 4-(5-benzo(1,3)dioxol-5-yl-4-pyridin-2-yl-1H-imidazol-2-yl)benzamide] results in increased expression of TUBB2A mRNA (PMID 27188386)
- [NOG protein co-treated with Panobinostat co-treated with dorsomorphin co-treated with 4-(5-benzo(1,3)dioxol-5-yl-4-pyridin-2-yl-1H-imidazol-2-yl)benzamide] results in increased expression of TWIST1 mRNA (PMID 27188386)
- [NOG protein co-treated with Panobinostat co-treated with dorsomorphin co-treated with 4-(5-benzo(1,3)dioxol-5-yl-4-pyridin-2-yl-1H-imidazol-2-yl)benzamide] results in increased expression of UGT2B28 mRNA (PMID 27188386)
- [NOG protein co-treated with Panobinostat co-treated with dorsomorphin co-treated with 4-(5-benzo(1,3)dioxol-5-yl-4-pyridin-2-yl-1H-imidazol-2-yl)benzamide] results in increased expression of UGT3A1 mRNA (PMID 27188386)
- [NOG protein co-treated with Panobinostat co-treated with dorsomorphin co-treated with 4-(5-benzo(1,3)dioxol-5-yl-4-pyridin-2-yl-1H-imidazol-2-yl)benzamide] results in increased expression of UGT8 mRNA (PMID 27188386)
- [NOG protein co-treated with Panobinostat co-treated with dorsomorphin co-treated with 4-(5-benzo(1,3)dioxol-5-yl-4-pyridin-2-yl-1H-imidazol-2-yl)benzamide] results in increased expression of UNC5C mRNA (PMID 27188386)
- [NOG protein co-treated with Panobinostat co-treated with dorsomorphin co-treated with 4-(5-benzo(1,3)dioxol-5-yl-4-pyridin-2-yl-1H-imidazol-2-yl)benzamide] results in increased expression of USP28 mRNA (PMID 27188386)
- [NOG protein co-treated with Panobinostat co-treated with dorsomorphin co-treated with 4-(5-benzo(1,3)dioxol-5-yl-4-pyridin-2-yl-1H-imidazol-2-yl)benzamide] results in increased expression of USP43 mRNA (PMID 27188386)
- [NOG protein co-treated with Panobinostat co-treated with dorsomorphin co-treated with 4-(5-benzo(1,3)dioxol-5-yl-4-pyridin-2-yl-1H-imidazol-2-yl)benzamide] results in increased expression of UTF1 mRNA (PMID 27188386)
- [NOG protein co-treated with Panobinostat co-treated with dorsomorphin co-treated with 4-(5-benzo(1,3)dioxol-5-yl-4-pyridin-2-yl-1H-imidazol-2-yl)benzamide] results in increased expression of VAMP7 mRNA (PMID 27188386)
- [NOG protein co-treated with Panobinostat co-treated with dorsomorphin co-treated with 4-(5-benzo(1,3)dioxol-5-yl-4-pyridin-2-yl-1H-imidazol-2-yl)benzamide] results in increased expression of VAMP8 mRNA (PMID 27188386)
- [NOG protein co-treated with Panobinostat co-treated with dorsomorphin co-treated with 4-(5-benzo(1,3)dioxol-5-yl-4-pyridin-2-yl-1H-imidazol-2-yl)benzamide] results in increased expression of VASH2 mRNA (PMID 27188386)
- [NOG protein co-treated with Panobinostat co-treated with dorsomorphin co-treated with 4-(5-benzo(1,3)dioxol-5-yl-4-pyridin-2-yl-1H-imidazol-2-yl)benzamide] results in increased expression of VENTX mRNA (PMID 27188386)
- [NOG protein co-treated with Panobinostat co-treated with dorsomorphin co-treated with 4-(5-benzo(1,3)dioxol-5-yl-4-pyridin-2-yl-1H-imidazol-2-yl)benzamide] results in increased expression of VEPH1 mRNA (PMID 27188386)
- [NOG protein co-treated with Panobinostat co-treated with dorsomorphin co-treated with 4-(5-benzo(1,3)dioxol-5-yl-4-pyridin-2-yl-1H-imidazol-2-yl)benzamide] results in increased expression of VGLL1 mRNA (PMID 27188386)
- [NOG protein co-treated with Panobinostat co-treated with dorsomorphin co-treated with 4-(5-benzo(1,3)dioxol-5-yl-4-pyridin-2-yl-1H-imidazol-2-yl)benzamide] results in increased expression of VGLL3 mRNA (PMID 27188386)
- [NOG protein co-treated with Panobinostat co-treated with dorsomorphin co-treated with 4-(5-benzo(1,3)dioxol-5-yl-4-pyridin-2-yl-1H-imidazol-2-yl)benzamide] results in increased expression of VHRT mRNA (PMID 27188386)
- [NOG protein co-treated with Panobinostat co-treated with dorsomorphin co-treated with 4-(5-benzo(1,3)dioxol-5-yl-4-pyridin-2-yl-1H-imidazol-2-yl)benzamide] results in increased expression of WDR72 mRNA (PMID 27188386)
- [NOG protein co-treated with Panobinostat co-treated with dorsomorphin co-treated with 4-(5-benzo(1,3)dioxol-5-yl-4-pyridin-2-yl-1H-imidazol-2-yl)benzamide] results in increased expression of WFDC2 mRNA (PMID 27188386)
- [NOG protein co-treated with Panobinostat co-treated with dorsomorphin co-treated with 4-(5-benzo(1,3)dioxol-5-yl-4-pyridin-2-yl-1H-imidazol-2-yl)benzamide] results in increased expression of WLS mRNA (PMID 27188386)
- [NOG protein co-treated with Panobinostat co-treated with dorsomorphin co-treated with 4-(5-benzo(1,3)dioxol-5-yl-4-pyridin-2-yl-1H-imidazol-2-yl)benzamide] results in increased expression of WNT10B mRNA (PMID 27188386)
- [NOG protein co-treated with Panobinostat co-treated with dorsomorphin co-treated with 4-(5-benzo(1,3)dioxol-5-yl-4-pyridin-2-yl-1H-imidazol-2-yl)benzamide] results in increased expression of WNT3 mRNA (PMID 27188386)
- [NOG protein co-treated with Panobinostat co-treated with dorsomorphin co-treated with 4-(5-benzo(1,3)dioxol-5-yl-4-pyridin-2-yl-1H-imidazol-2-yl)benzamide] results in increased expression of WNT4 mRNA (PMID 27188386)
- [NOG protein co-treated with Panobinostat co-treated with dorsomorphin co-treated with 4-(5-benzo(1,3)dioxol-5-yl-4-pyridin-2-yl-1H-imidazol-2-yl)benzamide] results in increased expression of WNT6 mRNA (PMID 27188386)
- [NOG protein co-treated with Panobinostat co-treated with dorsomorphin co-treated with 4-(5-benzo(1,3)dioxol-5-yl-4-pyridin-2-yl-1H-imidazol-2-yl)benzamide] results in increased expression of WNT8A mRNA (PMID 27188386)
- [NOG protein co-treated with Panobinostat co-treated with dorsomorphin co-treated with 4-(5-benzo(1,3)dioxol-5-yl-4-pyridin-2-yl-1H-imidazol-2-yl)benzamide] results in increased expression of WWC1 mRNA (PMID 27188386)
- [NOG protein co-treated with Panobinostat co-treated with dorsomorphin co-treated with 4-(5-benzo(1,3)dioxol-5-yl-4-pyridin-2-yl-1H-imidazol-2-yl)benzamide] results in increased expression of XKR4 mRNA (PMID 27188386)
- [NOG protein co-treated with Panobinostat co-treated with dorsomorphin co-treated with 4-(5-benzo(1,3)dioxol-5-yl-4-pyridin-2-yl-1H-imidazol-2-yl)benzamide] results in increased expression of XKRX mRNA (PMID 27188386)
- [NOG protein co-treated with Panobinostat co-treated with dorsomorphin co-treated with 4-(5-benzo(1,3)dioxol-5-yl-4-pyridin-2-yl-1H-imidazol-2-yl)benzamide] results in increased expression of YAP1 mRNA (PMID 27188386)
- [NOG protein co-treated with Panobinostat co-treated with dorsomorphin co-treated with 4-(5-benzo(1,3)dioxol-5-yl-4-pyridin-2-yl-1H-imidazol-2-yl)benzamide] results in increased expression of ZFP36L2 mRNA (PMID 27188386)
- [NOG protein co-treated with Panobinostat co-treated with dorsomorphin co-treated with 4-(5-benzo(1,3)dioxol-5-yl-4-pyridin-2-yl-1H-imidazol-2-yl)benzamide] results in increased expression of ZFP42 mRNA (PMID 27188386)
- [NOG protein co-treated with Panobinostat co-treated with dorsomorphin co-treated with 4-(5-benzo(1,3)dioxol-5-yl-4-pyridin-2-yl-1H-imidazol-2-yl)benzamide] results in increased expression of ZIC3 mRNA (PMID 27188386)
- [NOG protein co-treated with Panobinostat co-treated with dorsomorphin co-treated with 4-(5-benzo(1,3)dioxol-5-yl-4-pyridin-2-yl-1H-imidazol-2-yl)benzamide] results in increased expression of ZNF165 mRNA (PMID 27188386)
- [NOG protein co-treated with Panobinostat co-treated with dorsomorphin co-treated with 4-(5-benzo(1,3)dioxol-5-yl-4-pyridin-2-yl-1H-imidazol-2-yl)benzamide] results in increased expression of ZNF600 mRNA (PMID 27188386)
- [NOG protein co-treated with Panobinostat co-treated with dorsomorphin co-treated with 4-(5-benzo(1,3)dioxol-5-yl-4-pyridin-2-yl-1H-imidazol-2-yl)benzamide] results in increased expression of ZNF750 mRNA (PMID 27188386)
- [NOG protein co-treated with Panobinostat co-treated with dorsomorphin co-treated with 4-(5-benzo(1,3)dioxol-5-yl-4-pyridin-2-yl-1H-imidazol-2-yl)benzamide] results in increased expression of ZNF804A mRNA (PMID 27188386)
- [NOG protein co-treated with Panobinostat co-treated with dorsomorphin co-treated with 4-(5-benzo(1,3)dioxol-5-yl-4-pyridin-2-yl-1H-imidazol-2-yl)benzamide] results in increased expression of ZYG11A mRNA (PMID 27188386)
- [NOG protein co-treated with p-Chloromercuribenzoic Acid co-treated with dorsomorphin co-treated with 4-(5-benzo(1,3)dioxol-5-yl-4-pyridin-2-yl-1H-imidazol-2-yl)benzamide] affects the expression of ZBTB47 mRNA (PMID 27188386)
- [NOG protein co-treated with p-Chloromercuribenzoic Acid co-treated with dorsomorphin co-treated with 4-(5-benzo(1,3)dioxol-5-yl-4-pyridin-2-yl-1H-imidazol-2-yl)benzamide] results in decreased expression of NOL4 mRNA (PMID 27188386)
- [NOG protein co-treated with p-Chloromercuribenzoic Acid co-treated with dorsomorphin co-treated with 4-(5-benzo(1,3)dioxol-5-yl-4-pyridin-2-yl-1H-imidazol-2-yl)benzamide] results in decreased expression of NOS2 mRNA (PMID 27188386)
- [NOG protein co-treated with p-Chloromercuribenzoic Acid co-treated with dorsomorphin co-treated with 4-(5-benzo(1,3)dioxol-5-yl-4-pyridin-2-yl-1H-imidazol-2-yl)benzamide] results in decreased expression of NPHP4 mRNA (PMID 27188386)
- [NOG protein co-treated with p-Chloromercuribenzoic Acid co-treated with dorsomorphin co-treated with 4-(5-benzo(1,3)dioxol-5-yl-4-pyridin-2-yl-1H-imidazol-2-yl)benzamide] results in decreased expression of NPTX1 mRNA (PMID 27188386)
- [NOG protein co-treated with p-Chloromercuribenzoic Acid co-treated with dorsomorphin co-treated with 4-(5-benzo(1,3)dioxol-5-yl-4-pyridin-2-yl-1H-imidazol-2-yl)benzamide] results in decreased expression of NPY2R mRNA (PMID 27188386)
- [NOG protein co-treated with p-Chloromercuribenzoic Acid co-treated with dorsomorphin co-treated with 4-(5-benzo(1,3)dioxol-5-yl-4-pyridin-2-yl-1H-imidazol-2-yl)benzamide] results in decreased expression of NR2F1-AS1 mRNA (PMID 27188386)
- [NOG protein co-treated with p-Chloromercuribenzoic Acid co-treated with dorsomorphin co-treated with 4-(5-benzo(1,3)dioxol-5-yl-4-pyridin-2-yl-1H-imidazol-2-yl)benzamide] results in decreased expression of NR2F1 mRNA (PMID 27188386)
- [NOG protein co-treated with p-Chloromercuribenzoic Acid co-treated with dorsomorphin co-treated with 4-(5-benzo(1,3)dioxol-5-yl-4-pyridin-2-yl-1H-imidazol-2-yl)benzamide] results in decreased expression of NR2F2 mRNA (PMID 27188386)
- [NOG protein co-treated with p-Chloromercuribenzoic Acid co-treated with dorsomorphin co-treated with 4-(5-benzo(1,3)dioxol-5-yl-4-pyridin-2-yl-1H-imidazol-2-yl)benzamide] results in decreased expression of NRIP3 mRNA (PMID 27188386)
- [NOG protein co-treated with p-Chloromercuribenzoic Acid co-treated with dorsomorphin co-treated with 4-(5-benzo(1,3)dioxol-5-yl-4-pyridin-2-yl-1H-imidazol-2-yl)benzamide] results in decreased expression of NRXN3 mRNA (PMID 27188386)
- [NOG protein co-treated with p-Chloromercuribenzoic Acid co-treated with dorsomorphin co-treated with 4-(5-benzo(1,3)dioxol-5-yl-4-pyridin-2-yl-1H-imidazol-2-yl)benzamide] results in decreased expression of NSL1 mRNA (PMID 27188386)
- [NOG protein co-treated with p-Chloromercuribenzoic Acid co-treated with dorsomorphin co-treated with 4-(5-benzo(1,3)dioxol-5-yl-4-pyridin-2-yl-1H-imidazol-2-yl)benzamide] results in decreased expression of NTN4 mRNA (PMID 27188386)
- [NOG protein co-treated with p-Chloromercuribenzoic Acid co-treated with dorsomorphin co-treated with 4-(5-benzo(1,3)dioxol-5-yl-4-pyridin-2-yl-1H-imidazol-2-yl)benzamide] results in decreased expression of NUP160 mRNA (PMID 27188386)
- [NOG protein co-treated with p-Chloromercuribenzoic Acid co-treated with dorsomorphin co-treated with 4-(5-benzo(1,3)dioxol-5-yl-4-pyridin-2-yl-1H-imidazol-2-yl)benzamide] results in decreased expression of NUP62CL mRNA (PMID 27188386)
- [NOG protein co-treated with p-Chloromercuribenzoic Acid co-treated with dorsomorphin co-treated with 4-(5-benzo(1,3)dioxol-5-yl-4-pyridin-2-yl-1H-imidazol-2-yl)benzamide] results in decreased expression of OBSL1 mRNA (PMID 27188386)
- [NOG protein co-treated with p-Chloromercuribenzoic Acid co-treated with dorsomorphin co-treated with 4-(5-benzo(1,3)dioxol-5-yl-4-pyridin-2-yl-1H-imidazol-2-yl)benzamide] results in decreased expression of OPLAH mRNA (PMID 27188386)
- [NOG protein co-treated with p-Chloromercuribenzoic Acid co-treated with dorsomorphin co-treated with 4-(5-benzo(1,3)dioxol-5-yl-4-pyridin-2-yl-1H-imidazol-2-yl)benzamide] results in decreased expression of OSCP1 mRNA (PMID 27188386)
- [NOG protein co-treated with p-Chloromercuribenzoic Acid co-treated with dorsomorphin co-treated with 4-(5-benzo(1,3)dioxol-5-yl-4-pyridin-2-yl-1H-imidazol-2-yl)benzamide] results in decreased expression of PAPLN mRNA (PMID 27188386)
- [NOG protein co-treated with p-Chloromercuribenzoic Acid co-treated with dorsomorphin co-treated with 4-(5-benzo(1,3)dioxol-5-yl-4-pyridin-2-yl-1H-imidazol-2-yl)benzamide] results in decreased expression of PARP16 mRNA (PMID 27188386)
- [NOG protein co-treated with p-Chloromercuribenzoic Acid co-treated with dorsomorphin co-treated with 4-(5-benzo(1,3)dioxol-5-yl-4-pyridin-2-yl-1H-imidazol-2-yl)benzamide] results in decreased expression of PAXIP1-DT mRNA (PMID 27188386)
- [NOG protein co-treated with p-Chloromercuribenzoic Acid co-treated with dorsomorphin co-treated with 4-(5-benzo(1,3)dioxol-5-yl-4-pyridin-2-yl-1H-imidazol-2-yl)benzamide] results in decreased expression of PBX2 mRNA (PMID 27188386)
- [NOG protein co-treated with p-Chloromercuribenzoic Acid co-treated with dorsomorphin co-treated with 4-(5-benzo(1,3)dioxol-5-yl-4-pyridin-2-yl-1H-imidazol-2-yl)benzamide] results in decreased expression of PCBP4 mRNA (PMID 27188386)
- [NOG protein co-treated with p-Chloromercuribenzoic Acid co-treated with dorsomorphin co-treated with 4-(5-benzo(1,3)dioxol-5-yl-4-pyridin-2-yl-1H-imidazol-2-yl)benzamide] results in decreased expression of PCDH18 mRNA (PMID 27188386)
- [NOG protein co-treated with p-Chloromercuribenzoic Acid co-treated with dorsomorphin co-treated with 4-(5-benzo(1,3)dioxol-5-yl-4-pyridin-2-yl-1H-imidazol-2-yl)benzamide] results in decreased expression of PCDH8 mRNA (PMID 27188386)
- [NOG protein co-treated with p-Chloromercuribenzoic Acid co-treated with dorsomorphin co-treated with 4-(5-benzo(1,3)dioxol-5-yl-4-pyridin-2-yl-1H-imidazol-2-yl)benzamide] results in decreased expression of PCSK1 mRNA (PMID 27188386)
- [NOG protein co-treated with p-Chloromercuribenzoic Acid co-treated with dorsomorphin co-treated with 4-(5-benzo(1,3)dioxol-5-yl-4-pyridin-2-yl-1H-imidazol-2-yl)benzamide] results in decreased expression of PCSK9 mRNA (PMID 27188386)
- [NOG protein co-treated with p-Chloromercuribenzoic Acid co-treated with dorsomorphin co-treated with 4-(5-benzo(1,3)dioxol-5-yl-4-pyridin-2-yl-1H-imidazol-2-yl)benzamide] results in decreased expression of PDCD4-AS1 mRNA (PMID 27188386)
- [NOG protein co-treated with p-Chloromercuribenzoic Acid co-treated with dorsomorphin co-treated with 4-(5-benzo(1,3)dioxol-5-yl-4-pyridin-2-yl-1H-imidazol-2-yl)benzamide] results in decreased expression of PDE10A mRNA (PMID 27188386)
- [NOG protein co-treated with p-Chloromercuribenzoic Acid co-treated with dorsomorphin co-treated with 4-(5-benzo(1,3)dioxol-5-yl-4-pyridin-2-yl-1H-imidazol-2-yl)benzamide] results in decreased expression of PDK1 mRNA (PMID 27188386)
- [NOG protein co-treated with p-Chloromercuribenzoic Acid co-treated with dorsomorphin co-treated with 4-(5-benzo(1,3)dioxol-5-yl-4-pyridin-2-yl-1H-imidazol-2-yl)benzamide] results in decreased expression of PDZD2 mRNA (PMID 27188386)
- [NOG protein co-treated with p-Chloromercuribenzoic Acid co-treated with dorsomorphin co-treated with 4-(5-benzo(1,3)dioxol-5-yl-4-pyridin-2-yl-1H-imidazol-2-yl)benzamide] results in decreased expression of PFKFB2 mRNA (PMID 27188386)
- [NOG protein co-treated with p-Chloromercuribenzoic Acid co-treated with dorsomorphin co-treated with 4-(5-benzo(1,3)dioxol-5-yl-4-pyridin-2-yl-1H-imidazol-2-yl)benzamide] results in decreased expression of PHF20L1 mRNA (PMID 27188386)
- [NOG protein co-treated with p-Chloromercuribenzoic Acid co-treated with dorsomorphin co-treated with 4-(5-benzo(1,3)dioxol-5-yl-4-pyridin-2-yl-1H-imidazol-2-yl)benzamide] results in decreased expression of PKNOX2 mRNA (PMID 27188386)
- [NOG protein co-treated with p-Chloromercuribenzoic Acid co-treated with dorsomorphin co-treated with 4-(5-benzo(1,3)dioxol-5-yl-4-pyridin-2-yl-1H-imidazol-2-yl)benzamide] results in decreased expression of PLD5 mRNA (PMID 27188386)
- [NOG protein co-treated with p-Chloromercuribenzoic Acid co-treated with dorsomorphin co-treated with 4-(5-benzo(1,3)dioxol-5-yl-4-pyridin-2-yl-1H-imidazol-2-yl)benzamide] results in decreased expression of PLEKHA3 mRNA (PMID 27188386)
- [NOG protein co-treated with p-Chloromercuribenzoic Acid co-treated with dorsomorphin co-treated with 4-(5-benzo(1,3)dioxol-5-yl-4-pyridin-2-yl-1H-imidazol-2-yl)benzamide] results in decreased expression of PLEKHH1 mRNA (PMID 27188386)
- [NOG protein co-treated with p-Chloromercuribenzoic Acid co-treated with dorsomorphin co-treated with 4-(5-benzo(1,3)dioxol-5-yl-4-pyridin-2-yl-1H-imidazol-2-yl)benzamide] results in decreased expression of PLXNC1 mRNA (PMID 27188386)
